Organism: Mus musculus
Source: UbiBrowser, known E3 ligase substrates

Substrates (1):
- Aurka (aurora kinase A): PMID 22306998

E3 family: F-box
E3 ubiquitin ligase: Fbxl7 (F-box and leucine-rich repeat protein 7)
